Spermidine biosynthesis in Prochlorococcus marinus (strain MIT 9215)

Class: Amine and polyamine biosynthesis

Sub-pathway: spermidine from putrescine
Step 1 of 1: Polyamine aminopropyltransferase, gene speE (P9215_19581), UniProt A8G7J0, EC 2.5.1.16
  S-adenosyl 3-(methylsulfanyl)propylamine + putrescine = S-methyl-5'-thioadenosine + spermidine + H(+) [RHEA:12721]
  Location: Cytoplasm
  Function: Catalyzes the irreversible transfer of a propylamine group from the amino donor S-adenosylmethioninamine (decarboxy-AdoMet) to putrescine (1,4-diaminobutane) to yield spermidine.
  Evidence for the pathway: by sequence model
